Reaction: malonyl-CoA:pterocarpan-7-O-beta-D-glucoside 6''-O-malonyltransferase
KEGG reaction R07754

Equation
Trifolirhizin + Malonyl-CoA <=> (-)-Maackiain-3-O-glucosyl-6''-O-malonate + CoA

Compounds
CoA (C00010, C21H36N7O16P3S)
Malonyl-CoA (C00083, C24H38N7O19P3S)
Trifolirhizin (C10538, C22H22O10)
(-)-Maackiain-3-O-glucosyl-6''-O-malonate (C16231, C25H24O13)

Substrate-product pairs
CoA / Malonyl-CoA (RC00004)
Trifolirhizin / (-)-Maackiain-3-O-glucosyl-6''-O-malonate (RC00041)

Pathways
Isoflavonoid biosynthesis (map00943)

Enzymes
isoflavone-7-O-beta-glucoside 6''-O-malonyltransferase (EC 2.3.1.115)

Orthologs
isoflavone 7-O-glucoside-6''-O-malonyltransferase (IF7MAT, K13264)
